Drug: Biperiden hydrochloride (JP19/USP)
KEGG drug D02246
Also called: Tasmolin (TN)

## Properties
* Formula: C21H29NO. HCl
* Exact mass: 347.2016
* Mol weight: 347.92

## Efficacy
* Antiparkinsonian, Muscarinic acetylcholine receptor antagonist

## Diseases
* Parkinsonism

## Pathways of the targets
* Neuroactive ligand-receptor interaction (hsa04080)
* Cholinergic synapse (hsa04725)

## Class
* Neuropsychiatric agent
* DG01491  Muscarinic cholinergic receptor antagonist
* DG01745  Anticholinergic antiparkinson agent
* DG01967  Antiparkinson agent

## Classification
* Anatomical Therapeutic Chemical (ATC) classification > N NERVOUS SYSTEM > N04 ANTI-PARKINSON DRUGS > N04A ANTICHOLINERGIC AGENTS > N04AA Tertiary amines > N04AA02 Biperiden
* Therapeutic category of drugs in Japan > 1  Agents affecting nervous system and sensory organs > 11  Agents affecting central nervous system > 116  Antiparkinsonian agents > 1162  Biperidens
* Drug groups > Neuropsychiatric agent > DG01491  Muscarinic cholinergic receptor antagonist > DG01745  Anticholinergic antiparkinson agent > DG00852  Biperiden
* Drug groups > Neuropsychiatric agent > DG01967  Antiparkinson agent > DG00852  Biperiden
* Target-based classification of drugs > G Protein-coupled receptors > Rhodopsin family > Acetylcholine (muscarinic) > CHRM
* Drugs listed in the Japanese Pharmacopoeia > Chemicals

## Comment
* Therapeutic category: 1162
* ATC code: N04AA02
* Chemical structure group: DG00852
* Product (DG00852): D02246<JP> D02247<JP>

## Cross-references
* CAS: 1235-82-1
* PubChem: 7849305
* LigandBox: D02246
* J-GLOBAL: J349.697J
